Possible Homo sapiens genes, matched automatically to the figure's text: HLA-DRB1, CHDH, MTHFR, CBS, DHFR, GNMT

Caption: Measured metabolites are shown in orange boxes; enzymes are shown in bolded alphabets. 10-Formyl-THF: 10-formyl-tetrahydrofolate; 5,10-CH = THF: 5,10-methenyltetrahydrofolate; 5,10-CH2-THF: 5,10-methylenetetrahydrofolate; 5-CH3-THF: 5-methyltetrahydrofolate; BADH: betaine aldehyde dehydrogenase; BHMT: betaine-homocysteine S-methyltransferase; CBS: cystathionine beta synthase; CHDH: choline dehydrogenase; Cys: cysteine; cSHMT: cytoplasmic serine hydroxymethyltransferase; DD: dimethylglycine dehydrogenase; DHF: dihydrofolate; DHFR: dihydrofolatereductase; DMG: dimethylglycine; dUMP: 2′-deoxyuridine 5′-monophosphate; FTD: 10-formyl-tetrahydrofolate dehydrogenase; FTS: 10-formyl-tetrahydrofolate synthase; GDC: glycine decarboxylase; Gly: glycine; GNMT: glycine N-methyltransferase; Hcy: homocysteine; MAT, methionine adenosyltransferase; Met: methionine; MS: methionine synthase; mSHMT: mitochondrial serine hydroxymethyltransferase; MTCH: 5,10-methylenetetrahydrofolate cyclohydrolase; MTHFD: 5,10-methylenetetrahydrofolate dehydrogenase; MTHFR: 5,10-methylenetetrahydrofolate reductase; MTs, S-adenosyl methionine-dependent methyltransferases; SAH, S-adenosyl homocysteine; SAHH: S-adenosyl homocysteine hydrolase; SAM: S-adenosyl methionine; Sarc: sarcosine; SDH: sarcosine dehydrogenase; Ser: serine; THF: tetrahydrofolate; TS: thymidylate synthase. Not all enzymes and intermediates are shown in this pathway.
Paper: Early Second Trimester Maternal Plasma Choline and Betaine Are Related to Measures of Early Cognitive Development in Term Infants. Brian T. F. Wu, et al. PLoS One. 2012;7(8):e43448. PMC3423345, F2
Pathway figure: Early Second Trimester Maternal Plasma Choline and Betaine Are Related to Measures of Early Cognitive Development in Term Infants
